Undecaprenyl phosphate alpha-L-Ara4N (cpd14878) in ModelSEED biochemistry

formula C60H100NO7P, charge 0, mass 977.0; SMILES CC(C)=CCC/C(C)=C/CC/C(C)=C/CC/C(C)=C\CC/C(C)=C\CC/C(C)=C\CC/C(C)=C\CC/C(C)=C\CC/C(C)=C\CC/C(C)=C\CC/C(C)=C\COP(=O)([O-])O[C@@H]1OC[C@H]([NH3+])[C@H](O)[C@H]1O; InChIKey BAFPKKRTAQMYMS-MEKAZKDWSA-N

Synonyms: 4-Amino-4-deoxy-alpha-L-arabinopyranosyl ditrans,octacis-undecaprenyl phosphate; 4-amino-4-deoxy-alpha-L-arabinopyranosyl di-trans,octa-cis-undecaprenyl phosphate; 4-amino-4-deoxy-alpha-L-arabinopyranosyl di-trans,poly-cis-undecaprenyl phosphate zwitterion; 4-amino-4-deoxy-alpha-L-arabinopyranosyl ditrans,octacis-undecaprenyl phosphate; 4-azaniumyl-4-deoxy-1-O-({[(2Z,6Z,10Z,14Z,18Z,22Z,26Z,30Z,34E,38E)-3,7,11,15,19,23,27,31,35,39,43-undecamethyltetratetraconta-2,6,10,14,18,22,26,30,34,38,42-undecaen-1-yl]oxy}phosphinato)-alpha-L-arabinopyranose; 4-azaniumyl-4-deoxy-alpha-L-arabinopyranosyl di-trans,poly-cis-undecaprenyl phosphate; ditrans,octacis-undecaprenyl phosphate-alpha-L-Ara4N

KEGG C16157; MetaCyc CPD0-1189; ChEBI 60463

Formed in:
- H2O + Undecaprenyl phosphate alpha-L-Ara4FN => Formate + Undecaprenyl phosphate alpha-L-Ara4N (rxn07477, EC 3.5.1.-)
- 2 di-trans,poly-cis-Undecaprenyl phosphate + 4'-alpha-L-Ara4N-alpha-Kdo-(2->4)-alpha-Kdo-(2->6)-[P4'-alpha-L-ara4N]-lipid A => kdo2-lipid a + 2 Undecaprenyl phosphate alpha-L-Ara4N (rxn25998, EC 2.4.2.43)
- Undecaprenyl phosphate alpha-L-Ara4N [inside] <=> Undecaprenyl phosphate alpha-L-Ara4N [outside] (rxn29145)
Consumed in:
- Lipid IV(A) + Undecaprenyl phosphate alpha-L-Ara4N <=> di-trans,poly-cis-Undecaprenyl phosphate + Lipid IIA (rxn16615, EC 2.4.2.43)
- kdo2-lipid iva + Undecaprenyl phosphate alpha-L-Ara4N <=> di-trans,poly-cis-Undecaprenyl phosphate + alpha-Kdo-(2->4)-alpha-Kdo-(2->6)-[4-P-L-Ara4N]-lipid IVA (rxn16616, EC 2.4.2.43)
- kdo2-lipid a + Undecaprenyl phosphate alpha-L-Ara4N <=> di-trans,poly-cis-Undecaprenyl phosphate + alpha-Kdo-(2->4)-alpha-Kdo-(2->6)-[4-P-L-Ara4N]-lipid A (rxn16623, EC 2.4.2.43)
- kdo2-lipid a + Undecaprenyl phosphate alpha-L-Ara4N => di-trans,poly-cis-Undecaprenyl phosphate (rxn40795, EC 2.4.2.43)
- Diphosphoryl hexaacyl lipid A + Undecaprenyl phosphate alpha-L-Ara4N <=> di-trans,poly-cis-Undecaprenyl phosphate + beta-L-Ara4N-lipid A (E. coli) (rxn49803)
- kdo2-lipid a + 2 Undecaprenyl phosphate alpha-L-Ara4N <=> 2 di-trans,poly-cis-Undecaprenyl phosphate + (beta-L-Ara4N)2-(Kdo)2-lipid A (rxn50382)
- Undecaprenyl phosphate alpha-L-Ara4N + lipid A <=> di-trans,poly-cis-Undecaprenyl phosphate + 4-amino-4-deoxy-beta-L-arabinopyranosyl-lipid A (rxn53203)